Functional Mechanisms of GALNT Family Genes in Tumor Progression
O-glycosylation in Cancer: Emerging Paradigms and Prospects for Precision Oncology. Junhao Wei, et al. Int J Biol Sci. 2026;22(4). PMC12905637, F4

Functional Mechanisms of GALNT Family Genes in Tumor Progression. The mechanistic diagram delineates the central role of GALNT family genes in tumor progression. Under tumor microenvironment stimuli (e.g., hypoxia), transcription factor HIF-1α is activated, upregulating GALNT1 and other GALNT genes. These genes encode GALNTs that catalyze O-glycosylation of downstream substrates (e.g.,EGFR). This post-translational modification enhances receptor stability, sustaining activation of intracellular signaling pathways that promote tumor cell proliferation, survival, and metastasis. The diagram clearly maps the signaling axis from microenvironmental cues to gene expression, protein modification, and malignant phenotype manifestation

Automatic matches of the figure's words to Homo sapiens gene names (unchecked): EGFR, GALNT1, GALNT2
